Relations of Homo sapiens ZFYVE16 in Comparative Toxicogenomics Database, through Pathway Commons
Gene-to-gene relations here were derived automatically, often by joining two papers through a shared chemical. They need not mean that one gene acts on the other.

ZFYVE16 has its expression controlled by INS [PMID 28628672]; NOG [PMID 27188386].
ZFYVE16 has its state changed by AQP7 [PMID 11972053, 32406909]; AQP9 [PMID 11972053, 19341753, 32406909]; AS3MT [PMID 28537708, 32406909]; CTSL [PMID 23968587, 32406909]; GSTO1 [PMID 16930657, 32406909]; OGA; PNP [PMID 12928150, 19248796, 32406909]; SLCO1B1 [PMID 16479312, 32406909].
ZFYVE16 is affected by (-)-demecolcine [PMID 23649840]; (-)-epigallocatechin 3-gallate [PMID 22079256]; 3-isobutyl-1-methyl-7H-xanthine [PMID 28628672]; Arsenic Trioxide [PMID 18231732]; FR900359 [PMID 37730182]; Gold [PMID 25523186]; Vincristine [PMID 23649840]; aflatoxin M1 [PMID 30928695]; aristolochic acid A [PMID 33212167]; arsenite(3-) [PMID 32406909]; benzo[a]pyrene diol epoxide I [PMID 19150397]; bisphenol F [PMID 28628672]; caffeine [PMID 35688186]; clorgyline [PMID 19691856]; coumarin [PMID 35688186]; dexamethasone [PMID 28628672]; dicrotophos [PMID 28302478]; dorsomorphin [PMID 27188386]; doxorubicin [PMID 29803840]; entinostat [PMID 26272509, 27188386]; enzyme inhibitor [PMID 23301498]; ethyl methanesulfonate [PMID 23649840]; fenfluramine [PMID 22140631]; formaldehyde [PMID 20655997, 23649840]; hexadecanoic acid [PMID 28073184].
ZFYVE16 is affected by indometacin [PMID 28628672]; ivermectin [PMID 32959892]; lead diacetate [PMID 22839698]; methyl methanesulfonate [PMID 23649840]; methylmercury chloride [PMID 26272509, 27188386, 28001369, 34089799]; paracetamol [PMID 22230336]; perfluorooctane-1-sulfonic acid [PMID 27153767]; potassium chromate [PMID 22079256]; quercetin [PMID 21632981, 35688186]; succimer [PMID 26378955]; tert-butyl hydroperoxide [PMID 15336504]; trichostatin A [PMID 26272509, 27188386]; valproic acid [PMID 23179753, 24383497, 26272509, 27188386, 28001369, 29154799]; zinc protoporphyrin [PMID 22839698].
ZFYVE16 is in a complex with G3BP1.